delta(9)-tetrahydrocannabinolic acid
Homo sapiens, Comparative Toxicogenomics Database, MeSH C025351

Delta(9)-tetrahydrocannabinolic acid results in increased phosphorylation of protein:
- MAPK1, MAPK3 (PMID 32510591)

Delta(9)-tetrahydrocannabinolic acid results in decreased expression of protein:
- PPARG (PMID 28853159)

Delta(9)-tetrahydrocannabinolic acid results in increased expression of mRNA:
- PPARG (PMID 28853159)

Interactions in context:
- delta(9)-tetrahydrocannabinolic acid inhibits the reaction [3-(2-hydroxy-4-(1,1-dimethylheptyl)phenyl)-4-(3-hydroxypropyl)cyclohexanol binds to CNR1 protein] (PMID 28861508, 32510591)
- delta(9)-tetrahydrocannabinolic acid inhibits the reaction [3-(2-hydroxy-4-(1,1-dimethylheptyl)phenyl)-4-(3-hydroxypropyl)cyclohexanol inhibits the reaction [Colforsin results in increased activity of CNR1 protein]] (PMID 28861508)
- delta(9)-tetrahydrocannabinolic acid inhibits the reaction [Colforsin results in increased activity of CNR1 protein] (PMID 28861508)
- delta(9)-tetrahydrocannabinolic acid promotes the reaction [3-(2-hydroxy-4-(1,1-dimethylheptyl)phenyl)-4-(3-hydroxypropyl)cyclohexanol promotes the reaction [Guanosine 5'-O-(3-Thiotriphosphate) binds to CNR1 protein]] (PMID 32510591)
- delta(9)-tetrahydrocannabinolic acid promotes the reaction [Guanosine 5'-O-(3-Thiotriphosphate) binds to CNR1 protein] (PMID 32510591)
- delta(9)-tetrahydrocannabinolic acid inhibits the reaction [3-(2-hydroxy-4-(1,1-dimethylheptyl)phenyl)-4-(3-hydroxypropyl)cyclohexanol binds to CNR2 protein] (PMID 28861508, 32510591)
- delta(9)-tetrahydrocannabinolic acid inhibits the reaction [Guanosine 5'-O-(3-Thiotriphosphate) binds to CNR2 protein] (PMID 32510591)
- Rimonabant inhibits the reaction [delta(9)-tetrahydrocannabinolic acid results in increased phosphorylation of MAPK1 protein] (PMID 32510591)
- Rimonabant inhibits the reaction [delta(9)-tetrahydrocannabinolic acid results in increased phosphorylation of MAPK3 protein] (PMID 32510591)
- delta(9)-tetrahydrocannabinolic acid inhibits the reaction [Rosiglitazone results in increased expression of PPARG mRNA] (PMID 28853159)

Effects on cell and tissue processes:
- delta(9)-tetrahydrocannabinolic acid inhibits the reaction [HTT protein alternative form results in decreased cellular metabolic process], in Neurons, Cell Line, Tumor (PMID 28853159)
